The Pore-forming Maculatin Peptide (Maculatin) Family (TC 1.C.76)
============================================================

Transporter Classification Database family. Class 1: Channels/Pores; subclass 1.C: Pore-Forming Toxins (Proteins and Peptides). Superfamily: Cecropin Superfamily. 5 transport systems.

1.C.76.1.1  Maculatin 1.1 (21 aas); similar to caerin (1.C.52.1.9) (Fernandez et al., 2008; Mechler et al., 2007). Maculatins self assemble in parallel to form pores in phospholipid bilayers (Sani et al. 2020).
  Example: Maculatin 1.1 of Litoria genimaculata (P82066) [Metazoa]
  Substrates: molecule
  Protein: P82066 - Maculatin-1.1 - Spicicalyx genimaculata (Brown-spotted tree frog) (Ranoidea genimaculata) - Secreted
  Structures: 2MMJ, 2MN8, 2MN9
  PMIDs: 9620615

1.C.76.1.2  Maculatin-2.1 of 18 aas and 1 TMS. Maculatins self assemble in parallel to form pores in phospholipid bilayers (Sani et al. 2020).
  Example: Maculatin-2.1 of Litoria genimaculata (Green-eyed tree frog)
  Substrates: molecule
  Protein: P82068 - Maculatin-2.1 - Spicicalyx genimaculata (Brown-spotted tree frog) (Ranoidea genimaculata) - Secreted
  PMIDs: 9620615

1.C.76.1.3  Aurein-1.2 of 13 aas and 1 TMS. It shows antimicrobial activity against B. cereus, L. lactis, L. innocua, M. luteus, P. multocida, S. aureus, S. epidermidis and S. uberis, and it has anticancer activity (Rozek et al. 2000). It probably acts by disturbing membrane functions with its amphipathic structure. The 3d structure in a micelle is known (Wang et al. 2005). Flower-like nanomicelles have been used for the oral delivery of several antitumor drugs (Hu et al. 2023).
  Example: Aurein-1.2 of Litoria aurea (bell frog)
  Protein: P82387 - Aurein-1.2 - Ranoidea raniformis (Southern bell frog) (Litoria raniformis) - Secreted
  Structures: 1VM5

1.C.76.1.4  Citropin-1.2 of 16 aas and 1 TMS.
  Example: Citropin-1.2 of Litoria citropa (Australian blue mountains tree frog)
  Protein: P81840 - Citropin-1.2 - Dryopsophus citropa (Australian Blue Mountains tree frog) (Ranoidea citropa) - Secreted

1.C.76.1.5  Uperin-2.3 of 19 aas and 1 TMS. It shows medium antibacterial activities against B. cereus, L. mesenteriodes and S. uberis.
  Example: Uperin-2.3 of Uperoleia inundata (Floodplain toadlet)
  Protein: P82029 - Uperin-2.3 - Uperoleia inundata (Floodplain toadlet) - Secreted